SynGO synapse annotation of Atp6ap2
Organism: Rattus norvegicus
Type: Gene Ontology causal activity model
Rationale: This annotation is part of a systematic annotation of all synaptic vesicle V-ATPases. Rationale: The luminal V-ATPase is known to be present in the membrane of synaptic vesicles where it drives the import of neurotransmitter molecules via a range of antiporter protein complexes (PMID:28383767). The mammalian V-ATPases consists of a peripheral V1 domain and an integral V0 domain (PMID: 16524922). Two-step differential centrifugation and a high-affinity effector protein SidK was used to purify mammalian V-ATPase subunit homologs from synaptic vesicles of rat brain. SDS-PAGE was used to isolate V-ATPase subunits (Fig1B and S1A) and was subjected to mass spectrometry for subunit identification (Fig1C and S1B). Cryogenic Electron Microscopy was used to yield 3D atomic maps of the V-ATPase V1 (Fig 1D, 2A, S5 and S7) and V0 subunits (Fig3A) and demonstrates that ATP6AP2 is part of the V0 domain of mammalian V-ATPase. - Based on the known transmembrane topology of the protein, the "integral component of ... membrane" term was chosen.. Experimental description: Membranes enriched for synaptic vesicles were collected from adult Norwegian rat brains. SidK1-278-3xFLAG solution applied to agarose beads and centrifuged. The flow through was then subjected to SDS-PAGE, mass spectropmetry and cryoEM.
Gene products: Atp6ap2

Annotated activities:
1. activity of Atp6ap2 [PMID 32165585]
   occurs in: synaptic vesicle membrane [PMID 32165585]